Kinetic measurements of one enzymatic reaction
Homo sapiens: unspecific monooxygenase (EC 1.14.14.1), CYP1A1 (P04798). Source: Identification of human cytochrome P450s involved in the formation of all-trans-retinoic acid principal metabolites (PMID 11093772).
  - forward direction; tissue liver
Homo sapiens: unspecific monooxygenase (EC 1.14.14.1), CYP3A4 (P08684). Source: Identification of human cytochrome P450s involved in the formation of all-trans-retinoic acid principal metabolites (PMID 11093772).
  - forward direction; tissue liver
Homo sapiens: unspecific monooxygenase (EC 1.14.14.1), CYP2C8 (P10632). Source: Identification of human cytochrome P450s involved in the formation of all-trans-retinoic acid principal metabolites (PMID 11093772).
  - forward direction; tissue liver
Homo sapiens: unspecific monooxygenase (EC 1.14.14.1), CYP2C9 (P11712). Source: Identification of human cytochrome P450s involved in the formation of all-trans-retinoic acid principal metabolites (PMID 11093772).
  - forward direction; tissue liver
Homo sapiens: unspecific monooxygenase (EC 1.14.14.1), CYP3A5 (P20815). Source: Identification of human cytochrome P450s involved in the formation of all-trans-retinoic acid principal metabolites (PMID 11093772).
  - forward direction; tissue liver
Homo sapiens: unspecific monooxygenase (EC 1.14.14.1), CYP3A7 (P24462). Source: Identification of human cytochrome P450s involved in the formation of all-trans-retinoic acid principal metabolites (PMID 11093772).
  - forward direction; tissue liver
Homo sapiens: unspecific monooxygenase (EC 1.14.14.1), CYP2C18 (P33260). Source: Identification of human cytochrome P450s involved in the formation of all-trans-retinoic acid principal metabolites (PMID 11093772).
  - forward direction; tissue liver
Homo sapiens: unspecific monooxygenase (EC 1.14.14.1), CYP4A11 (Q02928). Source: Identification of human cytochrome P450s involved in the formation of all-trans-retinoic acid principal metabolites (PMID 11093772).
  - forward direction; tissue liver

Reaction: H+ + NADPH + O2 + Retinoate <-> H2O + NADP+ + 5,6-Epoxyretinoic acid (SABIO-RK)